# yoaW

Organism: Bacillus subtilis 168
Source: DBTBS 4.1

Genes
Genes Synonyms Direction Genome position Function COG ID
yoaW G4 - 2046980..2047411

 

Operon evidence: downstream gene is in the opposite direction
Reference: Genbank AF027868

Promoters

Binding factor Regulation Location Absolute position Binding seq.(cis-element) Experimental evidence
AbrB Negative ND ND ND Hamon MA, et al. (2004): AR RT-PCR
SigE Promoter -39:+4 2047675..2047717 GCCTGAATATTTCTTTGAGCTAATGAATACAATAAATCGATAG Rather PN, et al. (1986): S1 RO

Terminator

Terminator sequence Absolute position Position from stop codon Free energy [kcal/mol] Downstream of
GCCAAGCTAATGTCTACATGCAGACATTAGCTTTTTTCATTGTTTA
     >>>>>>>>>>      <<<<<<<<<<
2046912..2046937
43..68
-15.3
yoaW
